MNXR164810: 3beta-hydroxysteroid 3-dehydrogenase

Reaction: H(+) + NADPH + 31-norcycloartanone = NADP(+) + 31-norcycloartanol
Mass and charge balanced.
Compounds:
- H(+) (MNXM1; mnx:PROTON), H, charge 1, SMILES [H+]
- NADPH (MNXM738702; chebi:57783), C21H26N7O17P3, charge -4, SMILES NC(=O)C1=CN([C@@H]2O[C@H](COP(=O)([O-])OP(=O)([O-])OC[C@H]3O[C@@H](N4C=NC5=C4N=CN=C5N)[C@H](OP(=O)([O-])[O-])[C@@H]3O)[C@@H](O)[C@H]2O)C=CC1
- 31-norcycloartanone (MNXM819377; metacycM:CPD-22132), C29H48O, charge 0, SMILES CC(C)CCC[C@@H](C)[C@H]1CC[C@@]2(C)[C@@H]3CC[C@H]4[C@H](C)C(=O)CC[C@@]45C[C@@]35CC[C@]12C
- NADP(+) (MNXM5; chebi:58349), C21H25N7O17P3, charge -3, SMILES NC(=O)C1=CC=C[N+]([C@@H]2O[C@H](COP(=O)([O-])OP(=O)([O-])OC[C@H]3O[C@@H](N4C=NC5=C4N=CN=C5N)[C@H](OP(=O)([O-])[O-])[C@@H]3O)[C@@H](O)[C@H]2O)=C1
- 31-norcycloartanol (MNXM819375; metacycM:CPD-22130), C29H50O, charge 0, SMILES CC(C)CCC[C@@H](C)[C@H]1CC[C@@]2(C)[C@@H]3CC[C@H]4[C@H](C)[C@@H](O)CC[C@@]45C[C@@]35CC[C@]12C
EC numbers: 1.1.1.270 (3beta-hydroxysteroid 3-dehydrogenase)

The same reaction in each source database:
- MetaCyc RXN-20435: 31-norcycloartanol + NADP+ <= 31-norcycloartanone + NADPH + H+
